ATP synthase, mitochondrial
Organism: Bos taurus
Source: CORUM 5.0

Subunits:
ATP5F1A
ATP5F1B
ATP5F1C
ATP5F1D
ATP5F1E
ATP5MC1
ATP5ME
ATP5MF
ATP5MG
ATP5MJ
ATP5MK
ATP5PB
ATP5PD
ATP5PF
ATP5PO
MT-ATP6
MT-ATP8